Reaction: D-glutamine (MNXM1819) + D-Glutamyl-peptide (MNXM738967) = NH4(+) (MNXM729302) + 5-Glutamyl-D-glutamyl-peptide (MNXM92019)
Not balanced or not checked.
Compounds:
- D-glutamine (MNXM1819; chebi:58000), C5H10N2O3, charge 0, SMILES NC(=O)CC[C@@H]([NH3+])C(=O)[O-]
- D-Glutamyl-peptide (MNXM738967; seedM:cpd12155), C5H9N2O3*, charge 0, SMILES [*]NC(=O)CC[C@@H]([NH3+])C(=O)[O-]
- NH4(+) (MNXM729302; chebi:28938), H4N, charge 1, SMILES [H][N+]([H])([H])[H]
- 5-Glutamyl-D-glutamyl-peptide (MNXM92019; seedM:cpd12429)

The same reaction in each source database:
- ModelSEED: D-Glutamine + D-Glutamyl-peptide = NH3 + H+ + 5-Glutamyl-D-glutamyl-peptide

Names: D-Glutamine:D-glutamyl-peptide 5-glutamyltransferase; D-glutamyltransferase
EC numbers: 2.3.2.1 (D-glutamyltransferase)
Source identifiers: ModelSEED rxn06555
MetaNetX MNXR135286
